# CDC2-CCNA2 complex

Organism: Homo sapiens

## Subunits
Cyclin-A2 (CCNA2, UniProt P20248). Essential for the control of the cell cycle at the G1/S (start) and the G2/M (mitosis) transitions.
Cell division protein kinase 1 (CDK1, UniProt P06493), EC 2.7.11.22; 2.7.11.23. Plays a key role in the control of the eukaryotic cell cycle. It is required in higher cells for entry into S-phase and mitosis. p34 is a component of the kinase complex that phosphorylates the repetitive C-terminus of RNA polymerase II